long-chain acyl-[acyl-carrier-protein] reductase
Rhea reaction RHEA:54180

Enzyme classification: EC 1.2.1.80, long-chain acyl-[acyl-carrier-protein] reductase
Equation: a long-chain fatty aldehyde + holo-[ACP] + NAD(+) = a long-chain fatty acyl-[ACP] + NADH + H(+)
Left side:
- a long-chain fatty aldehyde [long-chain fatty aldehyde]: CHEBI:17176; formula CHOR, charge 0; SMILES *C=O
- holo-[ACP]: GENERIC:9685; reactive part O-(pantetheine-4'-phosphoryl)-L-serine residue (CHEBI:64479)
- NAD(+) [NAD(1−)]: CHEBI:57540; formula C21H26N7O14P2, charge -1; SMILES NC(=O)c1ccc[n+]([C@@H]2O[C@H](COP(=O)([O-])OP(=O)([O-])OC[C@H]3O[C@@H](n4cnc5c(N)ncnc54)[C@H](O)[C@@H]3O)[C@@H](O)[C@H]2O)c1
Right side:
- a long-chain fatty acyl-[ACP]: GENERIC:12682; reactive part O-(S-[long-chain fatty acyl]pantetheine-4'-phosphoryl)serine residue (CHEBI:133243)
- NADH [NADH(2−)]: CHEBI:57945; formula C21H27N7O14P2, charge -2; SMILES NC(=O)C1=CN([C@@H]2O[C@H](COP(=O)([O-])OP(=O)([O-])OC[C@H]3O[C@@H](n4cnc5c(N)ncnc54)[C@H](O)[C@@H]3O)[C@@H](O)[C@H]2O)C=CC1
- H(+) [hydron]: CHEBI:15378; formula H, charge 1; SMILES [H+]
Reaction SMILES (left to right): *C([H])=O.*N[C@@H](COP(=O)([O-])OCC(C)(C)[C@@H](O)C(=O)NCCC(=O)NCCS)C(*)=O.NC(=O)C1=CC=C[N+]([C@@H]2O[C@H](COP(=O)([O-])OP(=O)([O-])OC[C@H]3O[C@@H](N4C=NC5=C4N=CN=C5N)[C@H](O)[C@@H]3O)[C@@H](O)[C@H]2O)=C1>>*N[C@@H](COP(=O)([O-])OCC(C)(C)[C@@H](O)C(=O)NCCC(=O)NCCSC(*)=O)C(*)=O.NC(=O)C1=CN([C@@H]2O[C@H](COP(=O)([O-])OP(=O)([O-])OC[C@H]3O[C@@H](N4C=NC5=C4N=CN=C5N)[C@H](O)[C@@H]3O)[C@@H](O)[C@H]2O)C=CC1.[H+]
Status: approved, chemically balanced.
Cross-references: MetaCyc RXN-11706; KEGG R09484

Enzymes curated in Swiss-Prot (2 proteins, 2 organisms):
- Synechococcus elongatus (strain ATCC 33912 / PCC 7942 / FACHB-805) (Anacystis nidulans R2): Synpcc7942_1594, Long-chain acyl-[acyl-carrier-protein] reductase (Q54765; experimental; PMID:20671186)
- Synechocystis sp. (strain ATCC 27184 / PCC 6803 / Kazusa): sll0209, Long-chain acyl-[acyl-carrier-protein] reductase (Q55687)

Literature: PMID:20671186
